Proline
Rattus norvegicus, Comparative Toxicogenomics Database, MeSH D011392

Effects on cell and tissue processes:
- [colistinmethanesulfonic acid affects amino acid biosynthetic process] which results in decreased abundance of Proline, in Kidney (PMID 35189178)
- [colistinmethanesulfonic acid affects amino acid biosynthetic process] which results in decreased abundance of Proline, in Liver (PMID 35189178)
- [Amiodarone affects amino acid metabolic process] which results in decreased abundance of Proline, in Liver (PMID 32084307)
- [Amiodarone affects amino acid metabolic process] which results in decreased abundance of Proline, in Serum (PMID 32084307)
- [Cisplatin affects amino acid metabolic process] which results in decreased abundance of Proline, in Serum (PMID 39182635)
- [Indomethacin affects amino acid metabolic process] which results in decreased abundance of Proline, in Kidney (PMID 36868495)
- [Indomethacin affects amino acid metabolic process] which results in decreased abundance of Proline, in Liver (PMID 36868495)
- [Indomethacin affects amino acid metabolic process] which results in decreased abundance of Proline, in Serum (PMID 36868495)
- [triptolide affects amino acid metabolic process] which results in increased abundance of Proline, in Serum (PMID 33832337)
- [[Dietary Sucrose co-treated with lard] affects proline metabolic process] which results in increased abundance of Proline, in Serum (PMID 32581811)
- [Doxorubicin affects proline metabolic process] which results in decreased abundance of Proline, in Serum (PMID 34273911)
- [Methomyl affects proline metabolic process] which results in increased abundance of Proline, in Urine (PMID 28425351)
- nuciferine inhibits the reaction [[[Dietary Sucrose co-treated with lard] affects proline metabolic process] which results in increased abundance of Proline], in Serum (PMID 32581811)
- Vitamin E inhibits the reaction [[Methomyl affects proline metabolic process] which results in increased abundance of Proline], in Urine (PMID 28425351)
- [Cisplatin affects regulation of metabolic process] which results in decreased abundance of Proline, in Kidney (PMID 31926187)
